Reaction: H2O + Laminaritriose <-> beta-D-Glucose + Laminaribiose (SABIO-RK)

Candida albicans: glucan 1,3-beta-glucosidase (EC 3.2.1.58), XOG1 (P29717). Source: Hydrolase and transferase activities of the beta-1,3-exoglucanase of Candida albicans (PMID 10469155).
  - H2O + Laminaritriose => Laminaribiose + beta-D-Glucose; rate law Michaelis-Menten; pH 5.6, 30 °C; concentration(Laminaritriose) 0.0002 to 0.008 M, Km(Laminaritriose) 0.0127 M, kcat 183 s^-1, kcat/Km(Laminaritriose) 1.44e+04 M^-1 s^-1
Hordeum vulgare: beta-mannosidase (EC 3.2.1.25), B5A496. Source: Rice family GH1 glycoside hydrolases with beta-D-glucosidase and beta-D-mannosidase activities (PMID 19766588).
  - H2O + Laminaritriose => beta-D-Glucose + Laminaribiose; tissue germ; rate law Michaelis-Menten; recombinant; pH 4, 30 °C; concentration(Laminaritriose) 0.0001 to 0.09 M, Km(Laminaritriose) 0.0028 ± 0.0002 M, kcat 2.3 ± 0.2 s^-1, concentration(unknown compound) 2e-08 to 1e-07 M, kcat/Km(Laminaritriose) 840 ± 10 M^-1 s^-1
Hordeum vulgare: glucan 1,4-beta-glucosidase (EC 3.2.1.74), Q42835. Source: Substrate binding and catalytic mechanism of a barley beta-D-Glucosidase/(1,4)-beta-D-glucan exohydrolase (PMID 9556600).
  - H2O + Laminaritriose => Laminaribiose + beta-D-Glucose; tissue seedling; rate law Michaelis-Menten; pH 5, 37 °C; kcat/Km(Laminaribiose) 520 ± 10 M^-1 s^-1, Km(Laminaribiose) 0.00277 ± 0.0002 M, kcat 1.44 ± 0.1 s^-1
Oryza sativa: beta-glucosidase (EC 3.2.1.21), BGLU26 (A3BMZ5). Source: Rice family GH1 glycoside hydrolases with beta-D-glucosidase and beta-D-mannosidase activities (PMID 19766588).
  - H2O + Laminaritriose => beta-D-Glucose + Laminaribiose; tissue seedling; rate law Michaelis-Menten; recombinant; pH 4.5, 40 °C; concentration(unknown compound) 2e-08 to 1e-07 M, concentration(Laminaritriose) 0.0001 to 0.09 M, kcat/Km(Laminaritriose) 280 ± 6 M^-1 s^-1, Km(Laminaritriose) 0.0087 ± 0.0009 M, kcat 2.4 ± 0.1 s^-1
Oryza sativa: beta-glucosidase (EC 3.2.1.21), BGLU7 (Q75I93). Source: Beta-glucosidase, exo-beta-glucanase and pyridoxine transglucosylase activities of rice BGlu1 (PMID 14692878).
  - Laminaritriose + H2O => Laminaribiose + beta-D-Glucose; rate law Michaelis-Menten; recombinant; pH 5, 30 °C; kcat/Km(Laminaritriose) 1.1e+04 ± 200 M^-1 s^-1, kcat 21.2 ± 0.2 s^-1, Km(Laminaritriose) 0.00192 ± 4e-05 M
Oryza sativa: beta-glucosidase (EC 3.2.1.21), BGLU8 (Q75I94). Source: Rice family GH1 glycoside hydrolases with beta-D-glucosidase and beta-D-mannosidase activities (PMID 19766588).
  - Laminaritriose + H2O => Laminaribiose + beta-D-Glucose; tissue seedling; rate law Michaelis-Menten; recombinant; pH 5, 30 °C; kcat/Km(Laminaritriose) 2200 ± 300 M^-1 s^-1, Km(Laminaritriose) 0.006 ± 0.0006 M, concentration(unknown compound) 2e-08 to 1e-07 M, concentration(Laminaritriose) 0.0001 to 0.09 M, kcat 13 ± 1 s^-1
Oryza sativa: beta-glucosidase (EC 3.2.1.21), BGLU6 (Q8L7J2). Source: Structural and enzymatic characterization of Os3BGlu6, a rice beta-glucosidase hydrolyzing hydrophobic glycosides and (1->3)- and (1->2)-linked disaccharides (PMID 19587102).
  - Laminaritriose + H2O => Laminaribiose + beta-D-Glucose; rate law Michaelis-Menten; recombinant; pH 5, 30 °C; concentration(Laminaritriose) 0.00174 to 0.0435 M, kcat 1.64 ± 0.06 s^-1, kcat/Km(Laminaritriose) 180 M^-1 s^-1, Km(Laminaritriose) 0.0087 ± 0.0007 M